# STAT1
Type: protein
Organism: Homo sapiens
Identifier: P42224
Protein name: Signal transducer and activator of transcription 1-alpha/beta

Curated causal relations that act on it:
- CNTFR (Ciliary neurotrophic factor receptor subunit alpha) up-regulates STAT1 (indirect).
  Evidence (PMID 10582086; Homo sapiens): Signal transduction by cntf requires that it bind first to cntfr alpha, permitting the recruitment of gp130 and lifr beta, forming a tripartite receptor complex. Cntf-induced heterodimerization of the beta receptor subunits leads to tyrosine phosphorylation (through constitutively associated jaks), and the activated receptor provides docking sites for sh2-containing signaling molecules, such as stat proteins.
- FANCC (Fanconi anemia group C protein) up-regulates STAT1 (indirect).
  Evidence (PMID 11520787; Homo sapiens): Fancc is also required for optimal activation of stat1 in response to cytokine and growth factors
- IFNGR2/INFGR1 (complex: IFNGR1, IFNGR2) up-regulates the activity of STAT1 by binding.
  Evidence (PMID 23898330; Homo sapiens): In the classical model of IFNgamma signaling, dimeric IFNgamma cross-links the IFNGR1 receptor subunit that results in allosteric changes in receptor cytoplasmic domain. This results in movement of JAK2 from receptor subunit IFNGR2 to IFNGR1. The JAKs autophosphorylate and then phosphorylate IFNGR1 cytoplasmic domain. This results in binding, phosphorylation, and dimer formation of STAT1_. The dimeric STAT1_ dissociates from receptor and undergoes nuclear translocation via an intrinsic NLS for specific gene activation
- STAT1 (Signal transducer and activator of transcription 1-alpha/beta) up-regulates the activity of STAT1 by binding.
  Evidence (PMID 19041276; Homo sapiens): Each STAT1 monomer becomes tyrosine phosphorylated at tyrosine 701 by the JAKs, dissociates from the receptor to form a STAT1-STAT1 homodimer which translocates to the nucleus
- STAT2 (Signal transducer and activator of transcription 2) up-regulates the activity of STAT1 by binding.
  Evidence (PMID 17923090; Homo sapiens): We then examined STAT2 acetylation within the b-barrel DBD. A direct interaction between the STAT2-DBD (315485) and STAT1 was detected (Figure 6E) (Li et al., 1997).
- PTPRG (Receptor-type tyrosine-protein phosphatase gamma) up-regulates the activity of STAT1 by dephosphorylation at Tyr701 (DGPKGTGyIKTELIS).
  Evidence (PMID 25624455; in vitro): PTPRG activation by the P1-WD peptide affected the tyrosine phosphorylation of several signaling molecules. Data analysis identified 31 molecules whose phosphorylation was modified in a statistically significant manner (Table I). inhibition of ABL1, BMX, BTK, DAB1, ITGB1, JAK2, KDR, KIT, LIMK1, MET, PDGFRB, SHC1, and VCL correlates with tyrosine dephosphorylation. In contrast, SRC inhibition correlates with hyperphosphorylation of the inhibitory Tyr530 residue and with dephosphorylation of the activatory Tyr419. Moreover, CDK2 and CTTN inhibition correlates with a hyperphosphorylation of the inhibitory Tyr15 and Tyr470, respectively. In contrast, a subgroup of 13 proteins, including BLNK, DOK2, ERBB2, GRIN2B, INSR, PDGFRA, PRKCD, PXN, STAT1, STAT2, STAT3, STAT5A, and ZAP70, appears to be activated by PTPRG activity.
- SETD2 (Histone-lysine N-methyltransferase SETD2) up-regulates the activity of STAT1 by methylation at Lys525 (QLNMLGEkLLGPNAS).
  Evidence (PMID 28753426; Homo sapiens, HEK-293 cell): SETD2 enhances antiviral immunity by directly methylating STAT1 on K525. Mechanistically, SETD2 directly mediates STAT1 methylation on lysine 525 via its methyltransferase activity, which reinforces IFN-activated STAT1 phosphorylation and antiviral cellular response.
- ABL1 (Tyrosine-protein kinase ABL1) up-regulates the activity of STAT1 by phosphorylation at Tyr701 (DGPKGTGyIKTELIS).
  Evidence (PMID 33644712; Homo sapiens): Our study unexpectedly found that c-Abl, another kinase other than JAKs, also contributes to STAT1 Y701 phosphorylation independently (XREF_FIG). reported that c-Abl, but not Arg, could induce neuronal loss by prompting STAT1 activation and interferon production.
- CAMK2B (Calcium/calmodulin-dependent protein kinase type II subunit beta) up-regulates STAT1 by phosphorylation at Ser727 (TDNLLPMsPEEFDEV).
  Evidence (PMID 17502367; Homo sapiens): All stats are phosphorylated on at least one serine residue in their tad specifically, ser727 in stats 1 and 3 and ser721 in stat4. Stat serine kinases have been identified through the use of inhibitors, dominant-negative alleles, and in vitro kinase assays. They include mapk (p38mapk: stats 1, 3, 4;erk: stat3, 5;jnk: stat3), pkc_ (stat1, stat3), mtor (stat3), nlk (stat3 (42)), and camkii and ikk_ (stat1 (39, 40, 43)).STAT Serine phosphorylation regulates transcriptional activity (see below).
- CAMK2G (Calcium/calmodulin-dependent protein kinase type II subunit gamma) up-regulates the activity of STAT1 by phosphorylation at Ser727 (TDNLLPMsPEEFDEV).
  Evidence (PMID 11972023; NIH-3T3 cell): For maximal gene activation, S727 in the transcription activation domain of Stat1 also is inducibly phosphorylated by IFN-gamma. We previously purified a group of nuclear proteins that interact specifically with the Stat1 transcription activation domain. In this report, we identified one of them as the multifunctional Ca(2+)/calmodulin-dependent kinase (CaMK) II. We demonstrate that IFN-gamma mobilizes a Ca(2+) flux in cells and activates CaMKII. CaMKII can interact directly with Stat1 and phosphorylate Stat1 on S727 in vitro. Inhibition of Ca(2+) flux or CaMKII results in a lack of S727 phosphorylation and Stat1-dependent gene activation, suggesting in vivo phosphorylation of Stat1 S727 by CaMKII.
- CDK8 (Cyclin-dependent kinase 8) up-regulates the activity of STAT1 by phosphorylation at Ser727 (TDNLLPMsPEEFDEV).
  Evidence (PMID 29239838): We previously demonstrated that Mediator kinase inhibitor cortistatin A (CA) reduced proliferation of JAK2-mutant AML in vitro and in vivo and also suppressed CDK8-dependent phosphorylation of STAT1 at serine 727. Here we report that phosphorylation of STAT1 S727 promotes the proliferation of AML cells with JAK-STAT pathway activation.
- CHUK (Inhibitor of nuclear factor kappa-B kinase subunit alpha) up-regulates the activity of STAT1 by phosphorylation.
  Evidence (PMID 27992555; Homo sapiens): In addition, IKKα also phosphorylated STAT1 in a type I IFN-independent manner [Fig 8, a dashed line (B)].
- CKM complex (complex: CCNC, CDK8, MED13L, MED12, MED13) up-regulates the activity of STAT1 by phosphorylation at Ser727 (TDNLLPMsPEEFDEV).
  Evidence (PMID 29239838): We previously demonstrated that Mediator kinase inhibitor cortistatin A (CA) reduced proliferation of JAK2-mutant AML in vitro and in vivo and also suppressed CDK8-dependent phosphorylation of STAT1 at serine 727. Here we report that phosphorylation of STAT1 S727 promotes the proliferation of AML cells with JAK-STAT pathway activation.
- EGFR (Epidermal growth factor receptor) up-regulates STAT1 by phosphorylation.
  Evidence (PMID 14967450; Homo sapiens): The transcription factors stat1, stat3, and stat5 are directly phosphorylated by erbb-1, subsequent to which they dimerize through phosphotyrosine-sh2 domain interactions and translocate to the nucleus to activate gene trascription critical for proliferation
  Evidence (PMID 22693070; Homo sapiens): The transcription factors stat1, stat3, and stat5 are directly phosphorylated by erbb-1, subsequent to which they dimerize through phosphotyrosine-sh2 domain interactions and translocate to the nucleus to activate gene trascription critical for proliferation
- FGFR3 (Fibroblast growth factor receptor 3) up-regulates the activity of STAT1 by phosphorylation at Tyr701 (DGPKGTGyIKTELIS).
  Evidence (PMID 10918587; Homo sapiens, HEK-293 cell): Activation of Stat1 and Stat3 by FGFR derivatives. Lysates of 293T cells transfected as indicated were analysed by Western blotting using Phospho-Stat1 (Y701) antisera (top) or Stat1 antisera (bottom). (b) The same lysates in (a) were re-examined for phosphorylated Stat3 by Western blotting with Phospho-Stat3 (Y705) (top). all three FGFR family members examined here are able to lead to Stat activation. Expression of the 'TDII-like' derivatives of FGFR1, FGFR3, and FGFR4, as well as myrR1-WT, led to phosphorylation of both Stat1 and Stat3.
- FGFR4 (Fibroblast growth factor receptor 4) up-regulates the activity of STAT1 by phosphorylation at Tyr701 (DGPKGTGyIKTELIS).
  Evidence (PMID 10918587; Homo sapiens, HEK-293 cell): Activation of Stat1 and Stat3 by FGFR derivatives. Lysates of 293T cells transfected as indicated were analysed by Western blotting using Phospho-Stat1 (Y701) antisera (top) or Stat1 antisera (bottom). (b) The same lysates in (a) were re-examined for phosphorylated Stat3 by Western blotting with Phospho-Stat3 (Y705) (top). all three FGFR family members examined here are able to lead to Stat activation. Expression of the 'TDII-like' derivatives of FGFR1, FGFR3, and FGFR4, as well as myrR1-WT, led to phosphorylation of both Stat1 and Stat3.
- IKBKE (Inhibitor of nuclear factor kappa-B kinase subunit epsilon) up-regulates STAT1 by phosphorylation at Ser727 (TDNLLPMsPEEFDEV).
  Evidence (PMID 17502367; Homo sapiens): All stats are phosphorylated on at least one serine residue in their tad specifically, ser727 in stats 1 and 3 and ser721 in stat4. Stat serine kinases have been identified through the use of inhibitors, dominant-negative alleles, and in vitro kinase assays. They include mapk (p38mapk: stats 1, 3, 4;erk: stat3, 5;jnk: stat3), pkc_ (stat1, stat3), mtor (stat3), nlk (stat3 (42)), and camkii and ikk_ (stat1 (39, 40, 43)).STAT Serine phosphorylation regulates transcriptional activity (see below).
- JAK1 (Tyrosine-protein kinase JAK1) up-regulates the activity of STAT1 by phosphorylation at Tyr701 (DGPKGTGyIKTELIS).
  Evidence (PMID 9020188; Homo sapiens, HEK-293 cell): The stat1 and stat2 proteins are present in the cytoplasm of untreated cells;upon stimulation with ifn-g they become rapidly activated by tyrosine phosphorylation at a single site catalyzed by receptor associated jak (janus) kinases.
  Evidence (PMID 11823427; Homo sapiens, HeLa cell): The central event in cytokine_dependent transcriptional regulation is phosphorylation of STATs on a single tyrosine residue at their C_terminus (Darnell, 1997b). The reaction is catalyzed by cytokine receptor_associated tyrosine kinases of the Janus type (Jak) at the cell membrane and triggers the homo_ and heterodimerization of STAT molecules via reciprocal phosphotyrosine SH2 domain interactions
  Evidence (PMID 7657660; in vitro): Stat1 was phosphorylated at tyr 701 in jak immune complex kinase reaction. The stat1 and stat2 proteins are present in the cytoplasm of untreated cells;upon stimulation with ifn-g, They become rapidly activated by tyrosine phosphorylation at a single site catalyzed by receptor associated jak (janus) kinases.
- JAK1 (Tyrosine-protein kinase JAK1) up-regulates STAT1 by phosphorylation.
  Evidence (PMID 21576360; Homo sapiens): When IFN-γ binds to its receptor, the receptor-associated protein tyrosine kinases Janus kinase I (JAK1) and JAK2 are activated (37). This leads to the phosphorylation of STAT1, which then dimerizes, translocates to the nucleus, and activates its target promoters, including the pIV promoter of Ciita
- JAK2 (Tyrosine-protein kinase JAK2) up-regulates STAT1 by phosphorylation at Tyr701 (DGPKGTGyIKTELIS).
  Evidence (PMID 15322115; Homo sapiens, HeLa cell): Phosphorylation at tyr701 by the janus family of tyrosine kinases (jak) leads to stat1 dimerization via its src homology 2 domains, exposure of a dimer-specific nuclear localization signal, and subsequent nuclear translocation.
  Evidence (PMID 7888666): We found that IL-5 induced two GAS-binding proteins in the nuclear extract from eosinophils. One of them was identified as STAT1 (p91).
  Evidence (PMID 21576360; Homo sapiens, skeletal muscle): When IFN-γ binds to its receptor, the receptor-associated protein tyrosine kinases Janus kinase I (JAK1) and JAK2 are activated (37). This leads to the phosphorylation of STAT1, which then dimerizes, translocates to the nucleus, and activates its target promoters, including the pIV promoter of Ciita
- KIT (Mast/stem cell growth factor receptor Kit) up-regulates the activity of STAT1 by phosphorylation at Tyr701 (DGPKGTGyIKTELIS).
  Evidence (PMID 21135090; in vitro): KIT is responsible for the permanent phosphorylation of all three STAT proteins. STAT1, -3, and -5 were phosphorylated on their activation-specific Tyr701, Tyr704, and Tyr694, respectively, following KIT stimulation.
- MAPK14 (Mitogen-activated protein kinase 14) up-regulates the activity of STAT1 by phosphorylation at Ser727 (TDNLLPMsPEEFDEV).
  Evidence (PMID 17502367; Homo sapiens): All stats are phosphorylated on at least one serine residue in their tad specifically, ser727 in stats 1 and 3 and ser721 in stat4. Stat serine kinases have been identified through the use of inhibitors, dominant-negative alleles, and in vitro kinase assays. They include mapk (p38mapk: stats 1, 3, 4;erk: stat3, 5;jnk: stat3), pkc_ (stat1, stat3), mtor (stat3), nlk (stat3 (42)), and camkii and ikk_ (stat1 (39, 40, 43)).STAT Serine phosphorylation regulates transcriptional activity (see below).
- MAPK8 (Mitogen-activated protein kinase 8) up-regulates the activity of STAT1 by phosphorylation at Tyr701 (DGPKGTGyIKTELIS).
  Evidence (PMID 24913968; Mus musculus, embryonic stem cell): SP600125 prevented phosphorylation of STAT1 at Tyr701 site [..] Western blot analysis confirmed that blocking p-JNK using SP600125 markedly reduced STAT3 localization in the nucleus and STAT1 phosphorylation
- PRKCD (Protein kinase C delta type) up-regulates STAT1 by phosphorylation at Ser727 (TDNLLPMsPEEFDEV).
  Evidence (PMID 17502367; Homo sapiens): All stats are phosphorylated on at least one serine residue in their tad specifically, ser727 in stats 1 and 3 and ser721 in stat4. Stat serine kinases have been identified through the use of inhibitors, dominant-negative alleles, and in vitro kinase assays. They include mapk (p38mapk: stats 1, 3, 4;erk: stat3, 5;jnk: stat3), pkc_ (stat1, stat3), mtor (stat3), nlk (stat3 (42)), and camkii and ikk_ (stat1 (39, 40, 43)).STAT Serine phosphorylation regulates transcriptional activity (see below).
- RET (Proto-oncogene tyrosine-protein kinase receptor Ret) up-regulates the activity of STAT1 by phosphorylation at Tyr701 (DGPKGTGyIKTELIS), Ser727 (TDNLLPMsPEEFDEV).
  Evidence (PMID 27994058; Homo sapiens): In detail, RET and PTC3 induced STAT1 overexpression and phosphorylation at Ser 727 and Tyr 701.
- SGK1 (Serine/threonine-protein kinase Sgk1) up-regulates the activity of STAT1 by phosphorylation.
  Evidence (PMID 30382187; Homo sapiens): Notably, Aβ-activated SGK1 or JAK2 kinase phosphorylates STAT1 and induces its association with Tau(1–368).
- SRC (Proto-oncogene tyrosine-protein kinase Src) up-regulates the activity of STAT1 by phosphorylation at Tyr701 (DGPKGTGyIKTELIS).
  Evidence (PMID 14978237; Homo sapiens, lung): The tyr701 phosphorylation of signal transducer and activator of transcription 1 (stat1) induced by interferon-gamma (ifn-gamma) and 12-o-tetradecanoylphorbol 13-acetate (tpa) was inhibited by the protein kinase c (pkc) inhibitor staurosporine, the tyrosine kinase inhibitor herbimycin, or the src kinase inhibitor pp2. An association between c-src and stat1 was increased by ifn-gamma and tpa, indicating the direct phosphorylation of stat1 by pkc-dependent c-src activation.
- TEK (Angiopoietin-1 receptor) up-regulates the activity of STAT1 by phosphorylation at Tyr701 (DGPKGTGyIKTELIS).
  Evidence (PMID 18401423; Homo sapiens): Tie2-R849W induced STAT1 phosphorylation at Y701 independent of ligand stimulation. Together, Tie2-R849W induced functional activation of STAT1, leading to increased expression of STAT1-responsive gene like IRF1.
- TNK2 (Activated CDC42 kinase 1) up-regulates the activity of STAT1 by phosphorylation at Tyr701 (DGPKGTGyIKTELIS).
  Evidence (PMID 28739485; Homo sapiens): Hence, ACK1 activates STAT1 through its kinase activity. We found that wild-type ACK1 and to a larger extent constitutively active ACK1 increased the phosphorylation of cytoplasmic STAT1 at Y701.
- TYK2 (Non-receptor tyrosine-protein kinase TYK2) up-regulates the activity of STAT1 by phosphorylation at Tyr701 (DGPKGTGyIKTELIS).
  Evidence (PMID 7657660; in vitro): Co-expression of Stat1 with Tyk2, Jak1, or Jak2 resulted in the specific tyrosine phosphorylation of Stat1 at Tyr701Phosphorylation of purified Stat1 was necessary and sufficient for the acquisition of DNA binding activity.
- EBNA1 (Epstein-Barr nuclear antigen 1, Human herpesvirus 4 strain B95-8) increases the expression of STAT1 by transcriptional regulation (indirect).
  Evidence (PMID 17486072; Homo sapiens, AGS cell, HONE-1 cell): EBNA1 enhances the expression and activity of STAT1. EBNA1 also induced STAT1 expression, with associated enhancement of IFNγ-induced activation. The ability of EBNA1 to enhance IFNγ-induced STAT1 signaling was observed at the protein level by enhanced nuclear translocation of STAT1 (Figure 3b) and at the transcriptional level.
- STAT3 (Signal transducer and activator of transcription 3) increases the expression of STAT1 by transcriptional regulation.
  Evidence (PMID 22693070; Homo sapiens, breast cancer cell line): In summary, we report in this study that STAT1 expression is upregulated by nuclear EGFR, EGFRvIII and HER2, and that STAT3 synergizes with the three receptors to further enhance STAT1 expression. These novel findings establish a novel link between the mitogenic ErbB signaling pathway and the inflammatory pathway mediated by STAT1. The oncogenic transcription factor STAT3 binds to the STAT1 promoter and synergizes with nuclear EGFR to significantly enhance STAT1 gene expression.
- Host translation inhibitor nsp1 (Replicase polyprotein 1ab, Severe acute respiratory syndrome-related coronavirus) down-regulates the activity of STAT1 (indirect).
  Evidence (PMID 17715225; Homo sapiens, HEK-293 cell): We mapped a strong inhibitory activity to SARS-CoV nonstructural protein 1 (nsp1) and show that expression of nsp1 significantly inhibited the activation of all three virus-dependent signaling pathways. We show that expression of nsp1 significantly inhibited IFN-dependent signaling by decreasing the phosphorylation levels of STAT1 while having little effect on those of STAT2, JAK1, and TYK2.
- ORF6 down-regulates the activity of STAT1 (indirect).
  Evidence (PMID 17596301; Chlorocebus aethiops): Severe acute respiratory syndrome coronavirus ORF6 antagonizes STAT1 function by sequestering nuclear import factors on the rough endoplasmic reticulum/Golgi membrane.
- PIAS1 (E3 SUMO-protein ligase PIAS1) down-regulates STAT1 by binding.
  Evidence (PMID 23663276; Homo sapiens, muscle, skeletal muscle): Socs1 and socs3 target jak1 and gp130, respectively, near the plasma membrane to prevent cytoplasmic stats from being activated, whereas pias1 principally targets activated stat1 in the cell nucleus and prevents it from binding to dna.
  Evidence (PMID 14699505; Homo sapiens): Pias1 inhibits binding of stat1 dimers to the response elements in the promoters of target genes
- PIAS4 (E3 SUMO-protein ligase PIAS4) down-regulates STAT1 by binding.
  Evidence (PMID 11248056; Homo sapiens): First, piasy interacts with stat1 both in vitro and in vivo. The in vivo piasy__stat1 interaction is dependent on cytokine stimulation. Second, piasy can inhibit stat1-mediated gene activation without blocking the dna binding activity of stat1.
- STAT6 (Signal transducer and activator of transcription 6) down-regulates the activity of STAT1 by binding.
  Evidence (PMID 10982806; Homo sapiens, macrophage): STAT6 mediates suppression of STAT1 and NF-kB-dependent transcription by distinct mechanisms. Both processes are dependent upon the STAT6 transactivation domain and may involve sequestration of necessary but different transcriptional coactivator proteins. These two suppressive mechanisms are controlled differentially by the nature of the STAT6 DNA-binding site
- PTPN11 (Tyrosine-protein phosphatase non-receptor type 11) down-regulates the activity of STAT1 by dephosphorylation at Tyr701 (DGPKGTGyIKTELIS), Ser727 (TDNLLPMsPEEFDEV).
  Evidence (PMID 12270932; Homo sapiens, HEK-293 cell): SHP-2 is a dual-specificity phosphatase involved in Stat1 dephosphorylation at both tyrosine and serine residues in nuclei In SHP-2-/- mouse fibroblast cells, Stat1 phosphorylation at both the tyrosine residue Tyr(701) and the serine residue Ser(727)  Overexpression of SHP-2 in 293T cells inhibited IFNgamma-dependent Stat1 phosphorylation and suppressed Stat1-dependent induction of luciferase activity.
- PTPN2 (Tyrosine-protein phosphatase non-receptor type 2) down-regulates the activity of STAT1 by dephosphorylation at Tyr701 (DGPKGTGyIKTELIS).
  Evidence (PMID 12138178; Homo sapiens): Upon interferon (IFN) stimulation, Stat1 becomes tyrosine phosphorylated and translocates into the nucleus, where it binds to DNA to activate transcription. The activity of Stat1 is dependent on tyrosine phosphorylation, and its inactivation in the nucleus is accomplished by a previously unknown protein tyrosine phosphatase (PTP). We have now purified a Stat1 PTP activity from HeLa cell nuclear extract and identified it as TC45, the nuclear isoform of the T-cell PTP (TC-PTP).
  Evidence (PMID 15780598; Homo sapiens): Upon ligand binding, IL-2R , IL-6R or LeptinR , IFN-_R , IFN-_R and PRLR or growth hormone (GH) receptor associated JAKs become activated. These JAKs mediate phosphorylation of specific tyrosine residues and recruit STATs. Activated STATs are released from the receptor and translocate to the nucleus. PTP1B dephosphorylates JAK2, TYK2 and STAT5 . The 45-kDa form of TC-PTP was shown to dephosphorylate JAK1 and JAK3 as well as STAT1, STAT3 and STAT5.
- PTPN2 (Tyrosine-protein phosphatase non-receptor type 2) down-regulates STAT1 by dephosphorylation at Tyr701 (DGPKGTGyIKTELIS).
  Evidence (PMID 12138178; Homo sapiens): Stat1 becomes tyrosine phosphorylated and translocates into the nucleus, where it binds to dna to activate transcription. The activity of stat1 is dependent on tyrosine phosphorylation, and its inactivation in the nucleus is accomplished by a previously unknown protein tyrosine phosphatase (ptp). We have now purified a stat1 ptp activity from hela cell nuclear extract and identified it as tc45, the nuclear isoform of the t-cell ptp (tc-ptp). Tc45 can dephosphorylate stat1 both in vitro and in vivo.
- hsa-miR-155-5p (microRNA) represses the expression of STAT1 by post transcriptional regulation.
  Evidence (PMID 28418858; Homo sapiens, HT-29 cell): As expected, STAT1 expression was inhibited in CRC cells in response to miR-155 overexpression.
- hsa-mir-379-5p (microRNA) represses the expression of STAT1 by post transcriptional regulation.
  Evidence (PMID 35945406; Homo sapiens, HuH-7 cell): By combining mass spectrometry (MS) and luciferase assay, we identified miR-379-5p that suppresses STAT1 through transcriptional and translational regulation.
- 6 (ORF6 protein, Severe acute respiratory syndrome-related coronavirus) down-regulates the activity of STAT1 by relocalization (indirect).
  Evidence (PMID 17108024; Homo sapiens): ORF 6 protein inhibits the translocation of STAT1.SARS-CoV ORF 6 protein, but not ORF 3b or N protein, was able to inhibit the translocation of STAT1-GFP to the nucleus. A higher magnification of the image of ORF 6 protein in cells transfected with STAT1-GFP and treated with IFN-β shows that ORF 6 protein does not colocalize with STAT1, indicating that ORF 6 does not directly interact with STAT1
- CREB5 (Cyclic AMP-responsive element-binding protein 5) represses the expression of STAT1 by transcriptional regulation (indirect).
  Evidence (PMID 21132541; Homo sapiens, esophageal cancer cell line): Our result verified CREB5 biological regulation module in the upstream of frontal cortex of HIVE-control patients (MAPKAPK3 activation; DGKG, LY96, TNFRSF11B inhibition) and downstream (ATP6V0E1, CFB, DGKG, MX1, TGFBR3 activation; LGALS3BP, RASGRP3, RDX, STAT1 inhibition),
- SOCS1 (Suppressor of cytokine signaling 1) represses the expression of STAT1 by transcriptional regulation (indirect).
  Evidence (PMID 16628196; Homo sapiens): SOCS1, which is another inducible gene, not only blocks STAT1 activation but also inhibits STAT1-dependent TLR3, IRF-7, and MIP-1α.